SM 164
Homo sapiens, Comparative Toxicogenomics Database, MeSH C533467

SM 164 results in increased degradation of protein:
- BIRC2, BIRC3 (PMID 22241084)

SM 164 results in increased expression of protein:
- MAP3K14, TNF (PMID 22241084)

SM 164 results in increased phosphorylation of protein:
- NFKBIA, RELA (PMID 22241084)

SM 164 results in increased cleavage of protein:
- CASP3 (PMID 22241084)

SM 164 results in increased metabolism of protein:
- NFKB2 (PMID 22241084)

SM 164 results in increased expression of mRNA:
- TNF (PMID 22241084)

Interactions in context:
- benzyloxycarbonylvalyl-alanyl-aspartyl fluoromethyl ketone inhibits the reaction [[TNF protein co-treated with SM 164] results in increased cleavage of BID protein] (PMID 34523043)
- [TNF protein co-treated with SM 164] results in increased cleavage of BID protein (PMID 34523043)
- benzyloxycarbonylvalyl-alanyl-aspartyl fluoromethyl ketone inhibits the reaction [[TNF protein co-treated with SM 164] results in increased cleavage of CASP3 protein] (PMID 34523043)
- [TNF protein co-treated with SM 164] results in increased cleavage of CASP3 protein (PMID 34523043)
- benzyloxycarbonylvalyl-alanyl-aspartyl fluoromethyl ketone inhibits the reaction [[TNF protein co-treated with SM 164] results in increased cleavage of CASP9 protein] (PMID 34523043)
- [TNF protein co-treated with SM 164] results in increased cleavage of CASP9 protein (PMID 34523043)
- [SM 164 co-treated with bosutinib] results in decreased expression of CCND1 protein (PMID 22241084)
- [SM 164 co-treated with GSK 1363089] results in decreased expression of CCND1 protein (PMID 22241084)
- LRIG1 protein affects the susceptibility to SM 164 (PMID 22241084)
- LRIG1 protein promotes the reaction [SM 164 results in increased expression of TNF mRNA] (PMID 22241084)
- LRIG1 protein promotes the reaction [SM 164 results in increased expression of TNF protein] (PMID 22241084)
- [TNF protein co-treated with SM 164 co-treated with benzyloxycarbonylvalyl-alanyl-aspartyl fluoromethyl ketone] results in increased phosphorylation of MLKL protein (PMID 34523043)
- benzyloxycarbonylvalyl-alanyl-aspartyl fluoromethyl ketone inhibits the reaction [[TNF protein co-treated with SM 164] results in increased cleavage of PARP1 protein] (PMID 34523043)
- [TNF protein co-treated with SM 164] results in increased cleavage of PARP1 protein (PMID 34523043)
- RELA protein promotes the reaction [SM 164 results in increased expression of TNF mRNA] (PMID 22241084)
- [ZFP91 protein co-treated with benzyloxycarbonylvalyl-alanyl-aspartyl fluoromethyl ketone co-treated with SM 164 co-treated with TNF protein] results in increased phosphorylation of RIPK1 protein (PMID 34942311)
- [TNF protein co-treated with SM 164 co-treated with benzyloxycarbonylvalyl-alanyl-aspartyl fluoromethyl ketone] results in increased expression of RIPK3 protein modified form (PMID 34523043)
- [ZFP91 protein co-treated with benzyloxycarbonylvalyl-alanyl-aspartyl fluoromethyl ketone co-treated with SM 164 co-treated with TNF protein] results in increased phosphorylation of RIPK3 protein (PMID 34942311)
- Cycloheximide inhibits the reaction [SM 164 results in increased expression of TNF mRNA] (PMID 22241084)
- TNF protein results in increased susceptibility to SM 164 (PMID 22241084)
- TNFSF10 protein results in increased susceptibility to SM 164 (PMID 22241084)

Effects on cell and tissue processes:
- [TNF protein co-treated with SM 164] results in increased ATP metabolic process, in HT29 Cells (PMID 34523043)
- [[TNF protein co-treated with SM 164] results in increased ATP metabolic process] which results in decreased abundance of Adenosine Triphosphate, in HT29 Cells (PMID 34523043)
- [benzyloxycarbonylvalyl-alanyl-aspartyl fluoromethyl ketone co-treated with SM 164 co-treated with TNF protein] results in increased necrotic cell death, in HT29 Cells (PMID 34942311)
- ZFP91 protein promotes the reaction [[benzyloxycarbonylvalyl-alanyl-aspartyl fluoromethyl ketone co-treated with SM 164 co-treated with TNF protein] results in increased necrotic cell death], in HT29 Cells (PMID 34942311)
- [TNF protein co-treated with SM 164] results in increased positive regulation of apoptotic process, in HT29 Cells (PMID 34523043)
- [TNF protein co-treated with SM 164 co-treated with benzyloxycarbonylvalyl-alanyl-aspartyl fluoromethyl ketone] results in increased positive regulation of cytolysis, in HT29 Cells (PMID 34523043)
- [TNF protein co-treated with SM 164 co-treated with benzyloxycarbonylvalyl-alanyl-aspartyl fluoromethyl ketone] results in increased positive regulation of necroptotic process, in HT29 Cells (PMID 34523043)
- benzyloxycarbonylvalyl-alanyl-aspartyl fluoromethyl ketone inhibits the reaction [[TNF protein co-treated with SM 164] results in decreased protein poly-ADP-ribosylation], in HT29 Cells (PMID 34523043)
- [TNF protein co-treated with SM 164] results in decreased protein poly-ADP-ribosylation, in HT29 Cells (PMID 34523043)
